TAS2R50: pathway-derived functional interactions
Reactome functional interaction network. Organism: Homo sapiens.

- TAS2R50 is functionally linked, without direction, to [same complex, shared input] GNAI1, GNAI2, GNAI3, GNAT3, GNB1, GNG2.
- TAS2R50 is functionally linked, without direction, to [same complex] GNB3, GNG13.
- TAS2R50 is inhibited by (-) [inhibition] GPSM1, GPSM3.